Curated model of A. baumannii AYE (BioModels MODEL2406250007): Propanoate metabolism
Organism: Acinetobacter baumannii AYE
11 reactions and 25 genes.

1. Acetolactate decarboxylase (ACLDC), EC 4.1.1.5
   (S)-2-Acetolactate + H+ → R Acetoin + CO2  (cytosol)
   Genes: ABAYE_RS09025

2. FACT
   2-Oxobutanoate + CoA ⇌ Formate + 2 Propanoyl-CoA  (cytosol)

3. Phosphate acetyltransferase (PTA2), EC 2.3.1.8, 2.3.1.222
   Phosphate + Propanoyl-CoA ⇌ CoA + Propanoyl phosphate  (cytosol)
   Genes: ABAYE_RS06135 or ABAYE_RS16335

4. Propionate kinase (PPAKr), EC 2.7.2.15
   ADP + Propanoyl phosphate ⇌ ATP + Propionate (n-C3:0)  (cytosol)
   Genes: ABAYE_RS16330

5. APAT_1
   ATP + Propionate (n-C3:0) ⇌ Propionyladenylate + Diphosphate  (cytosol)
   Genes: ABAYE_RS01415 or ABAYE_RS07465 or ABAYE_RS18700

6. PACPT_1
   CoA + Propionyladenylate ⇌ AMP + H+ + Propanoyl-CoA  (cytosol)
   Genes: ABAYE_RS01415 or ABAYE_RS07465 or ABAYE_RS18700

7. 2-methylcitrate synthase (MCITS), EC 2.3.3.5
   H2O + Oxaloacetate + Propanoyl-CoA → 2-Methylcitrate + CoA + H+  (cytosol)
   Genes: ABAYE_RS18815

8. Propionyl-CoA carboxylase (PPCOAC), EC 6.4.1.3
   ATP + Bicarbonate + Propanoyl-CoA ⇌ ADP + H+ + (S)-Methylmalonyl-CoA + Phosphate  (cytosol)
   Genes: ABAYE_RS02945

9. PPNDH2
   FAD + Propanoyl-CoA ⇌ FADH2 + Propenoyl-CoA  (cytosol)
   Genes: ABAYE_RS06910 or ABAYE_RS18710

10. 3-Hydroxypropionyl-CoA hydro-lyase (HPHL), EC 4.2.1.17, 4.2.1.116
   3-Hydroxypropionyl-CoA ⇌ H2O + Propenoyl-CoA  (cytosol)
   Genes: ABAYE_RS02955 or ABAYE_RS05085 or ABAYE_RS10550 or ABAYE_RS11580 or ABAYE_RS11650 or ABAYE_RS11685 or ABAYE_RS11945 or ABAYE_RS11950 or ABAYE_RS13155 or ABAYE_RS14225 or ABAYE_RS15890 or ABAYE_RS18685 or ABAYE_RS18690 or ABAYE_RS17245

11. (S)-Methylmalonate semialdehyde:NAD+ oxidoreductase (CoA-propanoylating) (MMTSAO), EC 1.2.1.27
   CoA + (S)-Methylmalonate semialdehyde + NAD+ → CO2 + NADH + Propanoyl-CoA  (cytosol)
   Genes: ABAYE_RS06910 or ABAYE_RS18710